# ONECUT2
Organism: Homo sapiens
Identifier: O95948
Protein name: One cut domain family member 2

Regulation collected from pathway and interaction resources:
1. TBX21 (T-box transcription factor TBX21) acts on ONECUT2 [SPIKE; PMID 18418398]
2. TBX21 (T-box transcription factor TBX21) induces transcription of ONECUT2 [HTRI, HTRIdb, PAZAR, DoRothEA confidence D; PMID 18418398]
3. hsa-miR-9 targets the mRNA of ONECUT2 [miRTarBase; PMID 16831872, 27756894]
4. hsa-miR-144-3p targets the mRNA of ONECUT2 [miRTarBase; PMID 36178080]
5. hsa-miR-145 targets the mRNA of ONECUT2 [miRTarBase; PMID 37444485]
6. hsa-miR-429 targets the mRNA of ONECUT2 [miRTarBase; PMID 24402783]

Intercellular roles and location: intracellular